Text mining of the figure suggests these Homo sapiens genes: ARC, MC4R, NPY, AGRP, POMC, LEPR, INSR, IGF1

Caption: Schematic diagram and proposed model for the metabolic regulation and coordination of the leptin mediated reproductive and nutritional axes. Leptin, insulin and IGF-1 are shown as the most critical circulatory factors that act on hypothalamic and other brain networks to regulate food intake and GnRH secretion. The pathway, rich in redundancies, depicts the various direct and indirect inputs that converge on GnRH neurons. The crosstalks of the reproductive and nutritional axes are represented by the projections of the AgRP/NPY and POMC neurons to the KNDy neurons and by the AgRP/NPY neurons onto GnRH neurons. The first order leptin responsive neurons in the PMV and other hypothalamic areas are denoted with a thick green arrow to highlight their essential reproductive function and the release of the NO neurotransmitter. Ligands and receptors are shown on each set of neurons and green/red arrows represent stimulatory and inhibitory effects, respectively. The postulated elusive leptin intermediate neurons are denoted with a question mark. Acronyms in the figure are found in the text.
Paper: Leptin and Reproduction: Past Milestones, Present Undertakings and Future Endeavors. Farid F. Chehab. J Endocrinol. ;223(1):T37-T48. PMC4184910, F1
Pathway figure: Schematic diagram and proposed model for the metabolic regulation and coordination of the leptin mediated reproductive and nutritional axes
